Organism: Homo sapiens
Category: Drug Action

## Compounds and other labels in the diagram
Ammonia

Pathway: Ammonia N-13 Drug Metabolism Action Pathway (PW146092)